A drug group

Name of this drug group: Dequalinium
KEGG drug group DG00426

Members:
* D01575  Dequalinium chloride (JAN/INN)  <JP>
* D09802  Dequalinium salicylate (JAN)

Comment:
* ATC code: D08AH01 G01AC05 R02AA02
